MNXR170806: malonyl-CoA:malonyl-CoA malonyltransferase ((2E,5S,6E,8E,10E)-5-hydroxydodeca-2,6,8,10-tetraenal-forming)

Reaction: NADH + 6 malonyl-CoA + 12 H(+) + 5 NADPH = 6 CO2 + 5 NADP(+) + 6 CoA + (2E,5S,6E,8E,10E)-5-hydroxydodeca-2,6,8,10-tetraenal + NAD(+) + 4 H2O
Mass and charge balanced.
EC numbers: 2.3.1.281 (coelimycin P1 polyketide synthase); 2.3.1.ci

The same reaction in each source database:
- KEGG R12337 (malonyl-CoA:malonyl-CoA malonyltransferase ((2E,5S,6E,8E,10E)-5-hydroxydodeca-2,6,8,10-tetraenal-forming)): 6 Malonyl-CoA + 5 NADPH + NADH + 6 H+ <=> (2E,5S,6E,8E,10E)-5-Hydroxydodeca-2,6,8,10-tetraenal + 6 CoA + 5 NADP+ + NAD+ + 6 CO2 + 4 H2O
- MetaCyc RXN-18628: 6 malonyl-CoA + 5 NADPH + NADH + 12 H+ => (2E,5S,6E,8E,10E)-5-hydroxydodeca-2,6,8,10-tetraenal + 6 coenzyme A + 6 CO2 + 5 NADP+ + NAD+ + 4 H2O
- Rhea 56864: 6 malonyl-CoA + NADH + 5 NADPH + 12 H(+) = (2E,5S,6E,8E,10E)-5-hydroxydodeca-2,6,8,10-tetraenal + 6 CO2 + NAD(+) + 5 NADP(+) + 6 CoA + 4 H2O
- ModelSEED rxn44792: NADH + 5 NADPH + 12 H+ + 6 Malonyl-CoA = 4 H2O + NAD + 5 NADP + 6 CoA + 6 CO2 + (2E,5S,6E,8E,10E)-5-hydroxydodeca-2,6,8,10-tetraenal
